TRIM56 (Homo sapiens): relations recorded in Comparative Toxicogenomics Database
This database curates links between chemicals and genes. Its gene-to-gene pairs are inferred by rule, often only because both genes are linked to the same chemical, so the cited papers may not show a direct effect.

TRIM56 is affected by 2,2',4,4'-Tetrabromodiphenyl ether [PMID 31675489]; 2,4,6-tribromophenol [PMID 31675489]; 3,3',5,5'-tetrabromobisphenol A [PMID 31675489]; FR900359 [PMID 37730182]; all-trans-retinoic acid [PMID 33167477]; benzo[a]pyrene [PMID 27901495]; bisphenol A [PMID 31675489]; butanal [PMID 26079696]; caffeine [PMID 35688186]; calcitriol [PMID 16002434, 21592394]; coumarin [PMID 35688186]; decabromodiphenyl ether [PMID 31675489]; dicrotophos [PMID 28302478]; doxorubicin [PMID 29803840]; methylmercury chloride [PMID 28001369]; paracetamol [PMID 29067470]; potassium dichromate [PMID 23718831]; quercetin [PMID 35688186]; ribonucleotide; sodium arsenite [PMID 30528433, 33939924]; sunitinib [PMID 31533062]; testosterone [PMID 21592394]; urethane [PMID 28818685]; valproic acid [PMID 25979313, 29154799].
TRIM56 is in a complex with CAPRIN1.